EC 5.4.99 (BRENDA)
KEGG pathways: Aminobenzoate degradation; Microbial metabolism in diverse environments
MetaCyc pathways: 2-nitrobenzoate degradation I; FR-900098 and FR-33289 antibiotics biosynthesis; anditomin biosynthesis; pentacyclic triterpene biosynthesis